GTF2B
Organism: Homo sapiens
Modification: acetylation
Protein name: Transcription initiation factor IIB

Substrates and sites (the sources may list a subunit or partner of the modifying enzyme):
1. GTF2B: Lys238 [HPRD; PMID 12931194]